EXO84 (SGD:S000000306)
Organism: Saccharomyces cerevisiae S288C
Type: Gene Ontology causal activity model

Annotated activities:
- EXO84 has no recorded molecular function [GO_REF:0000015]
- EXO84 acts in Golgi to plasma membrane transport [PMID 10438536]
- EXO84 acts in exocyst localization [PMID 15788396]
- EXO84 acts in exocyst assembly [PMID 15788396]
- EXO84 acts in spliceosomal complex assembly [PMID 11425851]
- EXO84 acts in exocytosis [PMID 15788396]
Other statements:
- EXO84 (located in cellular bud neck) [PMID 10438536]
- EXO84 (located in cellular bud tip) [PMID 10438536]
- EXO84 (located in incipient cellular bud site) [PMID 10438536]
- EXO84 (located in mating projection tip) [PMID 19053807]
- EXO84 (located in prospore membrane) [PMID 24390141]
- EXO84 (part of exocyst) [PMID 10438536]